FAD synthetase (FAD1, UniProt P38913)

Organism: Saccharomyces cerevisiae S288C
EC: 2.7.7.2

Reactions catalysed:
Adenosine triphosphate + Flavin Mononucleotide => Pyrophosphate + FAD

Function:
Catalyzes the adenylation of flavin mononucleotide (FMN) to form flavin adenine dinucleotide (FAD) coenzyme.